A KEGG ortholog group

Pathways
  ABC transporters (map02010)

Functional classification
  KEGG Orthology (KO) > Brite Hierarchies > Protein families: signaling and cellular processes > Transporters
  Transporters > ABC transporters, prokaryotic type > Metallic cation, iron-siderophore and vitamin B12 transporters > Manganese/iron transporter

The ortholog described above: manganese/iron transport system permease protein
KEGG ortholog K11605
Symbol: sitC

Cross-references
  COG: COG1108
  TC: 3.A.1.15.4 3.A.1.15.7 3.A.1.15.9

References
  Kehres DG et al. SitABCD is the alkaline Mn(2+) transporter of Salmonella enterica serovar Typhimurium. J Bacteriol 184:3159-66 (2002) doi:10.1128/JB.184.12.3159-3166.2002
  Davies BW and Walker GC. Disruption of sitA compromises Sinorhizobium meliloti for manganese uptake required for protection against oxidative stress. J Bacteriol 189:2101-9 (2007) doi:10.1128/JB.01377-06
  Sabri M et al. A SitABCD homologue from an avian pathogenic Escherichia coli strain mediates transport of iron and manganese and resistance to hydrogen peroxide. Microbiology 152:745-58 (2006) doi:10.1099/mic.0.28682-0
